Organism: Vibrionales
Source: RegPrecise 3
Regulator type: Transcription factor
Regulation mode: repressor
Genomes: Vibrio vulnificus CMCP6 (25 genes); Vibrio parahaemolyticus RIMD 2210633 (22 genes); Vibrio cholerae O1 biovar eltor str. N16961 (21 genes); Photobacterium profundum SS9 (16 genes); Vibrio fischeri ES114 (17 genes); Vibrio angustum S14 (17 genes); Vibrio salmonicida LFI1238 (17 genes); Vibrio shilonii AK1 (24 genes); Vibrio splendidus LGP32 (19 genes); Vibrio harveyi ATCC BAA-1116 (27 genes)
Most common sites: TACTGTATAAAGAAACAGTA, AACTGTATAAAAAGACAGGT, TACTGTATACACATACAGCA, TACTGGATATACTCACAGTT, AACTGGACATTTATCCAGTA, CACTGTATGAATCAACAGTA

Regulated gene orthologs, most conserved first:
- lexA (SOS-response repressor and protease LexA (EC 3.4.21.88)): 10 of 10 genomes (VV1_1166, VP2945, VC0092, PBPRA0165, VF_2442, VAS14_21837, VSAL_I2893, VSAK1_12472, VS_3006, VIBHAR_00268)
- recA (Recombinase A): 10 of 10 genomes (VV1_1591, VP2550, VC0543, PBPRA3068, VF_0535, VAS14_20496, VSAL_I0634, VSAK1_02059, VS_2596, VIBHAR_03513)
- topB (DNA topoisomerase III (EC 5.99.1.2)): 10 of 10 genomes (VV1_3130, VP2149, VC2043, PBPRA2590, VF_1641, VAS14_05738, VSAL_I2155, VSAK1_03504, VS_0940, VIBHAR_03041)
- recN (DNA repair protein RecN): 10 of 10 genomes (VV1_0367, VP0648, VC0852, PBPRA0694, VF_1998, VAS14_07144, VSAL_I2475, VSAK1_11915, VS_0646, VIBHAR_01130)
- rmuC (DNA recombination protein RmuC): 10 of 10 genomes (VV1_0910, VP0094, VC0082, PBPRA0115, VF_0044, VAS14_22754, VSAL_I2995, VSAK1_13165, VS_0097, VIBHAR_00561)
- ruvA (Holliday junction DNA helicase RuvA): 10 of 10 genomes (VV1_2159, VP1051, VC1846, PBPRA1116, VF_0951, VAS14_18066, VSAL_I1888, VSAK1_00385, VS_1107, VIBHAR_01600)
- ruvB (Holliday junction DNA helicase RuvB): 10 of 10 genomes (VV1_2160, VP1052, VC1845, PBPRA1117, VF_0952, VAS14_18071, VSAL_I1889, VSAK1_00390, VS_1108, VIBHAR_01601)
- uvrA (Excinuclease ABC subunit A): 10 of 10 genomes (VV1_1427, VP2712, VC0394, PBPRA3290, VF_0341, VAS14_19446, VSAL_I0447, VSAK1_08166, VS_0320, VIBHAR_03708)
- uvrD (ATP-dependent DNA helicase II): 10 of 10 genomes (VV1_0949, VP3013, VC0190, PBPRA3513, VF_0068, VAS14_22899, VSAL_I0222, VSAK1_24239, VS_3084, VIBHAR_00351)
- yebG (SOS regulon DNA damage-inducible protein): 10 of 10 genomes (VV1_1791, VP2379, VC2326, PBPRA3003, VF_0577, VAS14_20761, VSAL_I0676, VSAK1_08581, VS_0670, VIBHAR_03306)
- mutH (DNA mismatch repair endonuclease MutH): 9 of 10 genomes (VV1_0521, VP0518, VC0668, VF_0455, VAS14_07584, VSAL_I0568, VSAK1_11158, VS_0522, VIBHAR_00966)
- dinB (DNA polymerase IV (EC 2.7.7.7)): 9 of 10 genomes (VV1_1830, VP2342, VC2287, PBPRA0832, VF_0734, VAS14_16776, VSAL_I0957, VSAK1_12155, VS_0702)
- VC1191 (Superfamily II DNA and RNA helicase): 8 of 10 genomes (VV1_2796, VP1264, VC1191, VF_1493, VSAL_I1693, VSAK1_06160, VS_1206, VIBHAR_02055)
- intIA (Integron integrase IntI4): 6 of 10 genomes (VV1_2401, VP1865, VCA0291, VSAK1_25360, VS_1890, VIBHAR_02003)
- recG (ATP-dependent DNA helicase RecG (EC 3.6.1.-)): 6 of 10 genomes (VV1_0854, VP0157, VC2711, VSAK1_09763, VS_0158, VIBHAR_00625)
- xerD (Site-specific recombinase XerD): 6 of 10 genomes (PBPRA0566, VF_0448, VAS14_07634, VSAL_I0562, VSAK1_11208, VIBHAR_00956)
- dsbC (Thiol:disulfide interchange protein): 6 of 10 genomes (PBPRA0567, VF_0449, VAS14_07629, VSAL_I0563, VSAK1_11203, VIBHAR_00957)
- recJ (Single-stranded-DNA-specific exonuclease RecJ (EC 3.1.-.-)): 6 of 10 genomes (PBPRA0568, VF_0450, VAS14_07624, VSAL_I0564, VSAK1_11193, VIBHAR_00958)
- recX (Regulatory protein RecX): 5 of 10 genomes (VV1_1592, VP2549, VC0544, VSAK1_02064, VIBHAR_02827)
- imuA (Predicted RecA/RadA recombinase): 5 of 10 genomes (VV1_2987, VP2034, VSAK1_26830, VS_1042, VIBHAR_02866)
- imuB (DNA polymerase-like protein PA0670): 5 of 10 genomes (VV1_2988, VP2035, VSAK1_26835, VS_1041, VIBHAR_02867)
- dnaE2 (DNA polymerase III alpha subunit (EC 2.7.7.7)): 5 of 10 genomes (VV1_2989, VP2036, VSAK1_26840, VS_1040, VIBHAR_02868)
- VC1368 (Conserved hypothetical protein): 5 of 10 genomes (VV1_2297, VP1428, VC1368, VSAK1_25105, VIBHAR_02527)
- umuD (DNA polymerase V, subunit UmuD): 5 of 10 genomes (VV1_0390, PBPRB0973, VF_1269, VAS14_12359, VIBHAR_p08270)
- uvrB (Excinuclease ABC subunit B): 4 of 10 genomes (VV1_3092, VP2100, VS_0980, VIBHAR_02961)
- umuC (DNA polymerase V, subunit UmuC): 4 of 10 genomes (VV1_0391, PBPRB0972, VAS14_12354, VIBHAR_p08269)
- VP2946 (Hypothetical protein): 1 of 10 genomes (VP2946)
- rstA (RstA phage-related replication protein): 1 of 10 genomes (VC1463)
- rstB (RstB phage-related integrase): 1 of 10 genomes (VC1462)

Regulog: LexA - Vibrionales
Biological process: SOS response
Effector: DNA damage
Regulator family: LexA
